cupric chloride
Oryctolagus cuniculus, Comparative Toxicogenomics Database, MeSH C029892

Interactions in context:
- CAT inhibits the reaction [[cupric chloride co-treated with Homocysteine] results in increased abundance of Superoxides] (PMID 18097500)
- CAT protein inhibits the reaction [[cupric chloride co-treated with Homocysteine] results in increased expression of PDE5A protein] (PMID 18097500)
- cupric chloride results in decreased folding of and results in decreased activity of CKM protein (PMID 18255152)
- Dithiothreitol inhibits the reaction [cupric chloride results in decreased folding of and results in decreased activity of CKM protein] (PMID 18255152)
- acetovanillone inhibits the reaction [[cupric chloride co-treated with Homocysteine] results in increased expression of PDE5A protein] (PMID 18097500)
- Allopurinol inhibits the reaction [[cupric chloride co-treated with Homocysteine] results in increased expression of PDE5A protein] (PMID 18097500)
- [cupric chloride co-treated with Homocysteine] results in increased expression of PDE5A protein (PMID 18097500)
- diphenyleneiodonium inhibits the reaction [[cupric chloride co-treated with Homocysteine] results in increased expression of PDE5A protein] (PMID 18097500)
- Penicillamine inhibits the reaction [[cupric chloride co-treated with Homocysteine] results in increased expression of PDE5A protein] (PMID 18097500)
- Sildenafil Citrate inhibits the reaction [[cupric chloride co-treated with Homocysteine] results in increased expression of PDE5A protein] (PMID 18097500)
